MNXR168533: reaction in the MetaNetX namespace

Reaction: (5Z,8Z,11Z,14Z)-eicosatetraenoate (MNXM1107770) + H(+) (MNXM1) + 1-heptadecanoyl-sn-glycero-3-phosphocholine (MNXM60745) = 1-heptadecanoyl-2-(5Z,8Z,11Z,14Z-eicosatetraenoyl)-sn-glycero-3-phosphocholine (MNXM69441) + H2O (WATER)
Mass and charge balanced.
Compounds:
- (5Z,8Z,11Z,14Z)-eicosatetraenoate (MNXM1107770; chebi:32395), C20H31O2, charge -1, SMILES CCCCC/C=C\C/C=C\C/C=C\C/C=C\CCCC(=O)[O-]
- H(+) (MNXM1; mnx:PROTON), H, charge 1, SMILES [H+]
- 1-heptadecanoyl-sn-glycero-3-phosphocholine (MNXM60745; chebi:74340), C25H52NO7P, charge 0, SMILES CCCCCCCCCCCCCCCCC(=O)OC[C@@H](O)COP(=O)([O-])OCC[N+](C)(C)C
- 1-heptadecanoyl-2-(5Z,8Z,11Z,14Z-eicosatetraenoyl)-sn-glycero-3-phosphocholine (MNXM69441; chebi:84470), C45H82NO8P, charge 0, SMILES CCCCC/C=C\C/C=C\C/C=C\C/C=C\CCCC(=O)O[C@H](COC(=O)CCCCCCCCCCCCCCCC)COP(=O)([O-])OCC[N+](C)(C)C
- H2O (WATER; mnx:WATER), H2O, charge 0, SMILES [H]O[H]

The same reaction in each source database:
- Rhea 44520: 1-heptadecanoyl-2-(5Z,8Z,11Z,14Z-eicosatetraenoyl)-sn-glycero-3-phosphocholine + H2O = 1-heptadecanoyl-sn-glycero-3-phosphocholine + (5Z,8Z,11Z,14Z)-eicosatetraenoate + H(+)
